probable short-chain dehydrogenase (PA3511)

Organism: Pseudomonas aeruginosa PAO1
Location: Cytoplasmic
General function: metabolic process
Specific function: oxidoreductase activity